Sp4 (Sp4 transcription factor)
Rattus norvegicus, PhosphoSitePlus regulatory sites

Protein type: C2H2-type zinc finger protein; DNA-binding; Transcription factor
UniProt: Q63158

Modified sites with a known effect (1):
- S769 phosphorylation: VAAISQDsNPATPNV | process: cell differentiation, inhibited | note: impairs CG neuron maturation | PMID 24475768
